CBFA2T3 (core-binding factor, runt domain, alpha subunit 2; translocated to, 3)
Signalling relations curated in SPIKE. Organism: Homo sapiens.

- Member of: CBFA2T3-ZNF652 (complex)
- Upstream: MYC inhibits (-) CBFA2T3 by transcription regulation. MYC putative target genes [Zeller 2006, PMID 17093053]
- Upstream: ERBB4 inhibits (-) CBFA2T3 by physical interaction [Linggi 2006, PMID 16815842]
- Interacts with: PLXNA3 [PMID 20138877]; ZBTB47 (IP) [PMID 20116376]; ATN1 (Y2H) [PMID 16966434, 17145710]; RUNX1T1 (IP) [PMID 16713569]; CBFA2T2 (IP) [PMID 16713569]; ZNF652 (Y2H) [PMID 16966434, 17145710]